An enzyme class
Reactions measured:
- D-Galactose 6-phosphate <-> D-Tagatose 6-phosphate

EC 5.3.1.26, galactose-6-phosphate isomerase (SABIO-RK enzyme)
Other names: D-galactose-6-phosphate aldose-ketose-isomerase
Class: Isomerases > Intramolecular oxidoreductases > Interconverting aldoses and ketoses